Candidate Homo sapiens genes, from OCR of the figure and alias matching: CLDN2, TLR2, ATG16L1, NOD2, IL10, CLU, AKR1C4, C2

Caption: Role of autophagy in the maintenance of intestinal homeostasis and potential mechanisms by which defective autophagy may contribute to CD development. At the intestinal epithelium: (A) Autophagy modulates epithelial barrier function via lysosome-mediated degradation of CLDN2. Dysfunctional autophagy leads to increased CLDN2 level associated with increased intestinal permeability [,]. (B) Defective autophagy leads to intestinal dysbiosis and increased IgA-coated bacterial amount [,,]. (C) By promoting mitochondrial homeostasis, autophagy protects IECs from cell death and prevents loss of Paneth cells [,]. MIR346, induced under ER stress, enhances GSK3B translation, favoring the dissociation between BCL2 and BECN1. This consequently activates mitophagy, thus reducing ROS level []. ROS-mediated NLRP3 inflammasome activation, which leads to CASP1 activation and subsequently IL18 and IL1B production, is also inhibited by EIF2AK4-induced mitophagy upon amino acid starvation []. Dysfunctional autophagy leads to accumulation of damaged mitochondria and ROS, increasing inflammasome activation and inflammation [] and aggravating ROS-induced cell death []. (D) NOD2 recruits ATG16L1 to the plasma membrane at the bacterial entry site, initiating autophagy. Association of IRGM with NOD2 promotes IRGM ubiquitination and the assembly of the core autophagy machinery, promoting xenophagy []. Autophagy-associated risk variants induce defective autophagy and impaired intracellular bacterial clearance. (E) Stimulation of NOD and TNF receptors in IECs activates CHUK, which phosphorylates ATG16L1, leading to its stabilization, thus preventing ER stress during inflammation. Inactivation of CHUK fails to stabilize ATG16L1, which is consequently degraded by CASP3, increasing ER stress []. (F) In Paneth cells, NOD2 activation in response to commensal bacteria leads to recruitment of LRRK2, RIPK2 and RAB2A to dense core vesicles, a process required for sorting and secretion of lysozyme and other antimicrobial peptides. Dysfunctional NOD2 or LRRK2 result in lysosome-mediated degradation of lysozyme [,]. (G) During infection of Paneth cells with invasive bacteria, ER-Golgi secretion pathway is impaired, lysozyme is secreted via secretory autophagy. This process requires ER stress-mediated EIF2AK3-EIF2A activation in Paneth cells and activation of TLR-MYD88 in DCs that promotes IL22 secretion by type 3 innate lymphoid cells. Paneth cells with defective autophagy fails to secrete lysozyme via secretory autophagy []. (H) During ER stress in Paneth cells, ERN1 is recruited to autophagosomes via its interaction with OPTN, thus being degraded by autophagy. Impaired clearance of ERN1 aggregates during ER stress due to defective autophagy leads to increased ER stress and spontaneous CD-like transmural ileitis in mice []. (I) In intestinal stem cells, autophagy limits ROS accumulation that inhibits their differentiation, allowing epithelium regeneration. Defective autophagy leads to ROS accumulation and impaired epithelium regeneration []. (J) In macrophages, in response to TLR4 activation, which drives TIRAP-dependent inflammation, autophagy is activated to control TIRAP turnover and to limit production of IFNB1. Defective autophagy leads to TIRAP accumulation and subsequently increased IFNB1 production []. In response to TLR4 activation, NFKB activates expression of NLRP3, pro-IL1B and SQSTM1 []. SQSTM1 promotes mitophagy to prevent NLRP3 inflammasome activation, thus inhibiting IL1B production []. IRGM also limits NLRP3 inflammasome activation by preventing its assembly and by mediating selective autophagic degradation of the inflammasome components []. Defective autophagy leads to accumulation of dysfunctional mitochondria and ROS, enhancing NLRP3 inflammasome activation and subsequently IL1B production. (K) In DCs, autophagy degrades intracellular pathogens and participates in the presentation of antigens to T cells to induce adaptive immune responses. EIF2AK4-induced mitophagy inhibits ROS-mediated NLRP3 inflammasome activation, decreasing IL18 and IL1B production []. Defective autophagy leads to impaired bacterial elimination and antigen presentation, impairing T cell activation []. T cell activation is supported by the autophagic receptor TAX1BP1 that binds to LC3 and induces autophagy, providing critical amino acids that activates MTORC1 complex and induces metabolic transition of activated T cells []. An alteration of autophagy impairs T cell metabolic transition and proliferation, leading to decreased numbers of CD4+ and CD8+ T cells, impaired memory CD8+ T cell development, decreased Treg cell survival and increased Th2 and Th17 responses [,–]. (L) Bacteroides fragilis from gut microbiota secrete immunomodulatory molecules through OMVs that are recognized by DCs via TLR2, activating LAP through NOD2 and ATG16L1 and inducing FOXP3+ Treg cells, which produce IL10, thus limiting CD4+ T cell-mediated inflammatory responses [,]. DCs having the autophagy-related risk variants fail to induce IL10 production by FOXP3+ Treg cells in response to B. fragilis-derived OMVs [,].
Paper: New insights into the interplay between autophagy, gut microbiota and inflammatory responses in IBD. Anaïs Larabi, et al. Autophagy. 2020;16(1):38-51. PMC6984609, F1
Pathway figure: Role of autophagy in the maintenance of intestinal homeostasis and potential mechanisms by which defective autophagy may contribute to CD development
